# NR1I2
Type: protein
Organism: Homo sapiens
Identifier: O75469
Protein name: Nuclear receptor subfamily 1 group I member 2

Targets:
NR1I2 up-regulates RXRA by binding. PMID 11706036
NR1I2 increases the expression of ABCB1 by transcriptional regulation (indirect). PMID 18540626
NR1I2 increases the expression of CYP3A4 by transcriptional regulation (indirect). PMID 18540626
NR1I2 increases the expression of UGT1A1 by transcriptional regulation (indirect). PMID 18172616